# TSPAN5
Organism: Homo sapiens
Identifier: P62079
Protein name: Tetraspanin-5

Regulation collected from pathway and interaction resources:
ADAM10 (Disintegrin and metalloproteinase domain-containing protein 10) acts on TSPAN5 [CellTalkDB, Cellinker, HINT, IntAct; PMID 28428248, 23035126, 23091066, 33961781, 26686862]
AR (Androgen receptor) regulates transcription of TSPAN5 [HTRIdb; PMID 20610535]
FOXP3 (Forkhead box protein P3) regulates transcription of TSPAN5 [HTRIdb; PMID 20554955]

Intercellular roles and location: adhesion, cell adhesion, cell surface, extracellular, intracellular, plasma membrane, plasma membrane transmembrane, transmembrane